Piwil4 (MGI:MGI:3041167)
GO-CAM causal activity model. Organism: Mus musculus.

Annotated activities:
- Piwil4 acts causally upstream of or within transposable element silencing by heterochromatin formation [mutant phenotype: PMID 25503965]
- Piwil4 acts causally upstream of or within spermatogenesis [mutant phenotype: PMID 25503965]